Type: chemical
Organism: Homo sapiens

Targets:
- [this chemical] down-regulates the activity of FGFR1 by chemical inhibition. PMID 22037378
- [this chemical] down-regulates KDR by chemical inhibition. Other
- [this chemical] down-regulates the activity of KDR by chemical inhibition. PMID 22037378

Regulator: (2R)-1-[[4-[(4-fluoro-2-methyl-1H-indol-5-yl)oxy]-5-methyl-6-pyrrolo[2,1-f][1,2,4]triazinyl]oxy]-2-propanol
Identifier: CHEBI:94562